Selenocysteinyl-tRNA(Sec) biosynthesis in Clostridium botulinum (strain Kyoto / Type A2)

Class: Aminoacyl-tRNA biosynthesis

Sub-pathway: L-seryl-tRNA(Sec) from L-serine and tRNA(Sec)
Step 1 of 1: Serine--tRNA ligase, gene serS (CLM_0022), UniProt C1FPI7, EC 6.1.1.11
  tRNA(Ser) + L-serine + ATP = L-seryl-tRNA(Ser) + AMP + diphosphate + H(+) [RHEA:12292]
  tRNA(Sec) + L-serine + ATP = L-seryl-tRNA(Sec) + AMP + diphosphate + H(+) [RHEA:42580]
  Location: Cytoplasm
  Function: Catalyzes the attachment of serine to tRNA(Ser). Is also able to aminoacylate tRNA(Sec) with serine, to form the misacylated tRNA L-seryl-tRNA(Sec), which will be further converted into selenocysteinyl-tRNA(Sec).
  Evidence for the pathway: by sequence model

Sub-pathway: selenocysteinyl-tRNA(Sec) from L-seryl-tRNA(Sec) (bacterial route)
Step 1 of 1: L-seryl-tRNA(Sec) selenium transferase, gene selA (CLM_3371), UniProt C1FVV5, EC 2.9.1.1
  L-seryl-tRNA(Sec) + selenophosphate + H(+) = L-selenocysteinyl-tRNA(Sec) + phosphate [RHEA:22728]
  Cofactors: pyridoxal 5'-phosphate
  Location: Cytoplasm
  Function: Converts seryl-tRNA(Sec) to selenocysteinyl-tRNA(Sec) required for selenoprotein biosynthesis.
  Evidence for the pathway: by sequence model
